# CTP synthase 1 (URA7, YBL039C, UniProt P28274); also called CTP synthetase 1, UTP--ammonia ligase 1

Organism: Saccharomyces cerevisiae S288C
EC: 6.3.4.2
General function: Involved in CTP synthase activity
Specific function: Catalyzes the ATP-dependent amination of UTP to CTP with either L-glutamine or ammonia as the source of nitrogen

## Reactions
Uridine triphosphate + Adenosine triphosphate + water + L-Glutamine => phosphate + L-Glutamic acid + hydron + ADP + Cytidine triphosphate
Uridine triphosphate + Adenosine triphosphate + Ammonium => phosphate + hydron + ADP + Cytidine triphosphate

## Pathways
Pyrimidine metabolism (PW002469); Pyrimidine metabolism (ec00240)

## Metabolites
L-Glutamine; Ammonia; Adenosine triphosphate; L-Glutamic acid; Cytidine triphosphate; Uridine triphosphate; Ammonium; hydron; water; phosphate; ADP

## Gene Ontology
Function: CTP synthase activity; catalytic activity; ligase activity; ligase activity, forming carbon-nitrogen bonds
Process: nucleobase, nucleoside and nucleotide metabolic process; nucleoside phosphate metabolic process; nucleotide metabolic process; pyrimidine nucleotide metabolic process; pyrimidine nucleotide biosynthetic process; metabolic process; nitrogen compound metabolic process; cellular nitrogen compound metabolic process; nucleobase, nucleoside, nucleotide and nucleic acid metabolic process

## References
PMID 1753946, PMID 7871888, PMID 7813418, PMID 8075080, PMID 14562106, PMID 12872131